Drug group: Oxymorphone
KEGG drug group DG01343

[Class]
* Neuropsychiatric agent
* DG01564  Opioid receptor agonist
* DG01563  mu-Opioid receptor agonist
* Analgesic
* DG01984  Opioid analgesics

[Members]
* D08323  Oxymorphone (INN)
* D00844  Oxymorphone hydrochloride (USP)  <US>
